3-(2-hydroxy-4-(1,1-dimethylheptyl)phenyl)-4-(3-hydroxypropyl)cyclohexanol
Mesocricetus auratus, Comparative Toxicogenomics Database, MeSH C054649

Interactions in context:
- 3-(2-hydroxy-4-(1,1-dimethylheptyl)phenyl)-4-(3-hydroxypropyl)cyclohexanol binds to and results in increased activity of CNR1 protein (PMID 18582849)
- AM 251 inhibits the reaction [3-(2-hydroxy-4-(1,1-dimethylheptyl)phenyl)-4-(3-hydroxypropyl)cyclohexanol binds to and results in increased activity of CNR1 protein] (PMID 18582849)
- LY 320135 inhibits the reaction [3-(2-hydroxy-4-(1,1-dimethylheptyl)phenyl)-4-(3-hydroxypropyl)cyclohexanol binds to and results in increased activity of CNR1 protein] (PMID 18582849)
